Pathway figure: Critical role of HGMB1 in the complex interplay between apoptosis and autophagy
Paper: HMGB1-mediated apoptosis and autophagy in ischemic heart diseases. Eleonora Foglio, et al. Vasc Biol. 2019;1(1):H89-H96. PMC7439920, F3
Possible Homo sapiens genes, matched automatically to the figure's text: HSPB1, HMGB1, RHEB, ATG12

Caption: Critical role of HGMB1 in the complex interplay between apoptosis and autophagy. HMGB1 participates in the modulation of apoptosis and autophagy through different pathways depending on its cellular localization. In the cytosol, HMGB1 forms complexes with Beclin-1, determining its dissociation from the anti-apoptotic protein Bcl-2 and thus inducing autophagy and inhibiting apoptosis. In the nucleus, HMGB1 regulates the expression of the heat shock protein β-1 (HSPB1), responsible for the intracellular trafficking during autophagy and the attenuation of the apoptotic response through prevention of caspases activation. Finally, extracellular HMGB1 regulates the crosstalk autophagy/apoptosis by binding to the Receptor for Advanced Glycation End products (RAGE), which inhibits the mammalian target of rapamycin (mTORC) and activates the ERK1/2/MAPK pathway.
